A biosynthetic gene cluster
Organism: Massilia sp. NR 4-1 (NCBI taxon 1678028)
Biosynthetic class: PKS; NRPS, Type I
Locus: CP012201.1, positions 520630-554534
Annotation: completeness unknown, quality questionable.

Genes, in cluster order
- ACZ75_02200 (AKU20506.1; 380 aa, - strand): siderophore synthase. predicted role: other
- ACZ75_02210 (AKU20507.1; 4306 aa, - strand): polyketide synthase. predicted role: biosynthetic; domain order CAL_domain - PKS_PP - PKS_KS(Hybrid-KS) - PKS_AT - PKS_KR - PKS_PP - Heterocyclization - AMP-binding - cMT - PCP - Heterocyclization - PKS_PP
- ACZ75_02215 (AKU20508.1; 685 aa, + strand): ligand-gated channel. predicted role: transport
- ACZ75_02220 (AKU20509.1; 426 aa, + strand): hypothetical protein. predicted role: transport
- ACZ75_02225 (AKU20510.1; 546 aa, + strand): hypothetical protein. predicted role: biosynthetic, additional; domain order Thioesterase
- ACZ75_02230 (AKU20511.1; 394 aa, + strand): hypothetical protein. predicted role: other
- ACZ75_02235 (AKU24610.1; 600 aa, + strand): ABC transporter ATP-binding protein. predicted role: transport
- ACZ75_02240 (AKU20512.1; 581 aa, + strand): ABC transporter ATP-binding protein. predicted role: transport
- ACZ75_02245 (AKU20513.1; 304 aa, - strand): AraC family transcriptional regulator. predicted role: regulatory

References: PMID 31293678, doi:10.3762/bjoc.15.128, doi:10.3762/bjoc.19.69

This cluster makes Massiliachelin, Massiliachelin shunt product 1, Massiliachelin shunt product 2, Massiliachelin shunt product 3 and 3 more (MIBiG BGC0002687).

Compounds
- Massiliachelin: C23H34N2O4S2, 466.1960 Da; SMILES CCCCCC1=C(C2=N[C@@H]([C@H]3SC[C@@H]([C@@H](O)C(C)(C)C(=O)O)N3C)CS2)C(O)=CC=C1; bioactivity: Cytotoxicity; structure evidence: NMR [doi:10.3762/bjoc.15.128]; database ids npatlas:NPA027133
- Massiliachelin shunt product 1: C15H19NO3S, 293.1086 Da; SMILES Oc1c(C2=N[C@](C(O)=O)([H])CS2)c(CCCCC)ccc1; bioactivity: Antibiotic (antibacterial); structure evidence: Mass spectrometry [doi:10.3762/bjoc.19.69]
- Massiliachelin shunt product 2: C16H21NO3S, 307.1242 Da; SMILES Oc1cccc(CCCCC)c1C2=NC(CS2)C(OC)=O; bioactivity: Antibiotic (antibacterial) (tested, not observed); structure evidence: Mass spectrometry [doi:10.3762/bjoc.19.69]
- Massiliachelin shunt product 3: C15H17NO3S, 291.0929 Da; SMILES Oc1c(C2=NC(=CS2)C(=O)O)c(CCCCC)ccc1; bioactivity: Antibiotic (antibacterial); structure evidence: Mass spectrometry [doi:10.3762/bjoc.19.69]
- Massiliachelin shunt product 4: C15H17NO2S, 275.0980 Da; SMILES Oc1c(C2=NC(=CS2)C=O)c(CCCCC)ccc1; bioactivity: Cytotoxicity; structure evidence: Mass spectrometry [doi:10.3762/bjoc.19.69]
- Massiliachelin shunt product 5: C15H19NO2S, 277.1137 Da; SMILES Oc1c(C2=NC(=CS2)CO)c(CCCCC)ccc1; bioactivity: Antibiotic (antibacterial); structure evidence: Mass spectrometry [doi:10.3762/bjoc.19.69]
- Massiliachelin shunt product 6: C15H18N2O2S, 290.1089 Da; SMILES Oc1c(C2=NC(=CS2)C(=O)N)c(CCCCC)ccc1; bioactivity: Antibiotic (antibacterial) (tested, not observed); structure evidence: Mass spectrometry [doi:10.3762/bjoc.19.69]